enabled by polr1c Drer
Organism: Danio rerio
Type: Gene Ontology causal activity model
Gene products: polr1c, polr1d

Activities:
1. activity of polr1c [mutant phenotype: PMID 29364875]
   is causally upstream of or within cranial skeletal system development [mutant phenotype: PMID 29364875]

2. activity of polr1d [mutant phenotype: PMID 29364875]
   is causally upstream of or within cranial skeletal system development [mutant phenotype: PMID 29364875]